# Persistent Hyperplastic Primary Vitreous
Organism: Homo sapiens
Source: DisGeNet, disease

Members (3):
1. ATOH7, FZD4, NDP